kinB to kapB operon
Bacillus subtilis 168, SubtiWiki

Genes in order:
1. kinB (BSU_31450): two-component sensor kinase
2. kapB (BSU_31460): activator of KinB in the initiation of sporulation

Repressed by: codY, sinR
Sigma factor: sigA
Positive regulation: stringent response
